C1b-C8y:*-C8x:C2c+C8y-C8y+C8y; N2a-N4x:*-C8y:C2c-C8y
KEGG reaction class RC03364 (atom-type changes at the reaction centre, the different atoms and the matched atoms)

[Substrate-product pairs]
  IPA imine / Protodeoxyviolaceinic acid

[Reactions]
  2 IPA imine <=> Protodeoxyviolaceinic acid (R11131)
